octylamine + NAD(+) + H2O = octanal + NH4(+) + NADH + H(+)
Rhea reaction RHEA:76843

Left side:
- octylamine [octan-1-aminium]: CHEBI:195453; formula C8H20N, charge 1; SMILES CCCCCCCC[NH3+]
- NAD(+) [NAD(1−)]: CHEBI:57540; formula C21H26N7O14P2, charge -1; SMILES NC(=O)c1ccc[n+]([C@@H]2O[C@H](COP(=O)([O-])OP(=O)([O-])OC[C@H]3O[C@@H](n4cnc5c(N)ncnc54)[C@H](O)[C@@H]3O)[C@@H](O)[C@H]2O)c1
- H2O [water]: CHEBI:15377; formula H2O, charge 0; SMILES O
Right side:
- octanal: CHEBI:17935; formula C8H16O, charge 0; SMILES CCCCCCCC=O
- NH4(+) [ammonium]: CHEBI:28938; formula H4N, charge 1; SMILES [NH4+]
- NADH [NADH(2−)]: CHEBI:57945; formula C21H27N7O14P2, charge -2; SMILES NC(=O)C1=CN([C@@H]2O[C@H](COP(=O)([O-])OP(=O)([O-])OC[C@H]3O[C@@H](n4cnc5c(N)ncnc54)[C@H](O)[C@@H]3O)[C@@H](O)[C@H]2O)C=CC1
- H(+) [hydron]: CHEBI:15378; formula H, charge 1; SMILES [H+]
Reaction SMILES (left to right): CCCCCCCC[NH3+].NC(=O)C1=CC=C[N+]([C@@H]2O[C@H](COP(=O)([O-])OP(=O)([O-])OC[C@H]3O[C@@H](N4C=NC5=C4N=CN=C5N)[C@H](O)[C@@H]3O)[C@@H](O)[C@H]2O)=C1.[H]O[H]>>[H]C(=O)CCCCCCC.[H][N+]([H])([H])[H].NC(=O)C1=CN([C@@H]2O[C@H](COP(=O)([O-])OP(=O)([O-])OC[C@H]3O[C@@H](N4C=NC5=C4N=CN=C5N)[C@H](O)[C@@H]3O)[C@@H](O)[C@H]2O)C=CC1.[H+]
Status: approved, chemically balanced.
Comment: Published in: Itoh, N., Yachi, C. and Kudome, T. Determining a novel NAD+-dependent amine dehydrogenase with a broad substrate range from Streptomyces virginiae IFO 12827: purification and characterization. Journal of Molecular Catalysis B: Enzymatic 10 (2000) 281–290. DOI:10.1016/S1381-1177(00)00111-9

Enzymes curated in Swiss-Prot (1 proteins, 1 organisms):
- Streptomyces virginiae (Streptomyces cinnamonensis): ADK75_29445, Amine dehydrogenase (A0A0L8M630; experimental)
